Drug group: Duvelisib
KEGG drug group DG03073

Class:
* Antineoplastic
* DG03139  PI3K inhibitor

Members:
* D10555  Duvelisib (USAN/INN)
* D11658  Duvelisib hydrate (JAN)  <US>

Comment:
* ATC code: L01EM04
